MNXR185035: hydroperoxy fatty acid reductase

Reaction: Hydroxy-fatty-acids (MNXM1101109) + NADP(+) (MNXM5) + H2O (WATER) = Hydroperoxy-Fatty-Acids (MNXM1101111) + NADPH (MNXM738702)
Not balanced or not checked.
EC numbers: 1.11.1.22 (hydroperoxy fatty acid reductase)

The same reaction in each source database:
- ModelSEED rxn43238: NADPH + H+ + Hydroperoxy-Fatty-Acids = H2O + NADP + Hydroxy-fatty-acids
